Amiloride
Canis lupus familiaris, Comparative Toxicogenomics Database, MeSH D000584

Effects on cell and tissue processes:
- Amiloride affects monoatomic ion transport, in Kidney (PMID 8943491)
- Amiloride inhibits the reaction [Bucladesine results in increased monoatomic ion transport], in Kidney, Epithelial Cells, Cell Line (PMID 14580365)
- Amiloride inhibits the reaction [Dinoprostone results in increased monoatomic ion transport], in Kidney, Epithelial Cells, Cell Line (PMID 14580365)
- Amiloride inhibits the reaction [Theophylline results in increased monoatomic ion transport], in Kidney, Epithelial Cells, Cell Line (PMID 14580365)
- Trimethoprim inhibits the reaction [Amiloride affects monoatomic ion transport], in Nephrons (PMID 8943491)
- Amiloride results in increased positive regulation of urine volume, in Urinary Tract (PMID 7392036)
- Amiloride results in increased renal sodium excretion, in Kidney (PMID 8943491)
